# Mothers against decapentaplegic homolog 4 (gene SMAD4, UniProt Q13485, HMDBP14469); also called MAD homolog 4, Mothers against DPP homolog 4, Deletion target in pancreatic carcinoma 4, SMAD family member 4, SMAD 4, Smad4, hSMAD4

Organism: Homo sapiens
Specific function: In muscle physiology, plays a central role in the balance between atrophy and hypertrophy. When recruited by MSTN, promotes atrophy response via phosphorylated SMAD2/4. MSTN decrease causes SMAD4 release and subsequent recruitment by the BMP pathway to promote hypertrophy via phosphorylated SMAD1/5/8. Acts synergistically with SMAD1 and YY1 in bone morphogenetic protein (BMP)-mediated cardiac-specific gene expression. Binds to SMAD binding elements (SBEs) (5'-GTCT/AGAC-3') within BMP response element (BMPRE) of cardiac activating regions (By similarity). Common SMAD (co-SMAD) is the coactivator and mediator of signal transduction by TGF-beta (transforming growth factor). Component of the heterotrimeric SMAD2/SMAD3-SMAD4 complex that forms in the nucleus and is required for the TGF-mediated signaling (PubMed:25514493). Promotes binding of the SMAD2/SMAD4/FAST-1 complex to DNA and provides an activation function required for SMAD1 or SMAD2 to stimulate transcription. Component of the multimeric SMAD3/SMAD4/JUN/FOS complex which forms at the AP1 promoter site; required for synergistic transcriptional activity in response to TGF-beta. May act as a tumor suppressor. Positively regulates PDPK1 kinase activity by stimulating its dissociation from the 14-3-3 protein YWHAQ which acts as a negative regulator.
Domains: MH1 (PF03165), MH2 (PF03166)

## Associated metabolites
TGF-beta

## Pathways
Adherens junction (map04520); AGE-RAGE signaling pathway in diabetic complications (map04933); Apelin signaling pathway (map04371); Cell cycle (map04110); Chronic myeloid leukemia (map05220); Colorectal cancer (map05210); FoxO signaling pathway (map04068); Gastric cancer (map05226); Hepatitis B (map05161); Hepatocellular carcinoma (map05225); Hippo signaling pathway (map04390); Human T-cell leukemia virus 1 infection (map05166); Pancreatic cancer (map05212); Signaling pathways regulating pluripotency of stem cells (map04550); TGF-beta signaling pathway (map04350); Th17 cell differentiation (map04659); Wnt signaling pathway (map04310)

## Gene Ontology
Biological process: cell differentiation; spermatogenesis; cell proliferation; cellular iron ion homeostasis; response to hypoxia; intracellular signal transduction; negative regulation of cell proliferation; developmental growth; in utero embryonic development; negative regulation of transcription, DNA-dependent; positive regulation of transcription, DNA-dependent; endothelial cell activation; negative regulation of transcription from RNA polymerase II promoter; negative regulation of cell growth; regulation of binding; embryonic digit morphogenesis; anatomical structure morphogenesis; positive regulation of transcription from RNA polymerase II promoter; somatic stem cell maintenance; positive regulation of histone H3-K4 methylation; transforming growth factor beta receptor signaling pathway; negative regulation of ERK1 and ERK2 cascade; ventricular septum morphogenesis; axon guidance; branching involved in ureteric bud morphogenesis; single fertilization; regulation of hair follicle development; gastrulation with mouth forming second; ovarian follicle development; BMP signaling pathway; sebaceous gland development; positive regulation of pri-miRNA transcription by RNA polymerase II; positive regulation of BMP signaling pathway; negative regulation of cell death; protein deubiquitination; negative regulation of BMP signaling pathway; positive regulation of epithelial to mesenchymal transition; interleukin-6-mediated signaling pathway; SMAD protein signal transduction; neuron fate commitment; positive regulation of pathway-restricted SMAD protein phosphorylation; epithelial to mesenchymal transition involved in endocardial cushion formation; negative regulation of cardiac muscle hypertrophy; atrioventricular canal development; atrioventricular valve formation; brainstem development; endocardial cell differentiation; female gonad morphogenesis; formation of anatomical boundary; left ventricular cardiac muscle tissue morphogenesis; mesendoderm development; metanephric mesenchyme morphogenesis; negative regulation of cardiac myofibril assembly; nephrogenic mesenchyme morphogenesis; neural crest cell differentiation; outflow tract septum morphogenesis; positive regulation of cell proliferation involved in heart valve morphogenesis; positive regulation of follicle-stimulating hormone secretion; positive regulation of histone H3-K9 acetylation; positive regulation of luteinizing hormone secretion; positive regulation of SMAD protein signal transduction; positive regulation of transforming growth factor beta receptor signaling pathway; regulation of transforming growth factor beta receptor signaling pathway; regulation of transforming growth factor beta2 production; response to transforming growth factor beta; secondary palate development; seminiferous tubule development; SMAD protein complex assembly; somite rostral/caudal axis specification; uterus development; cardiac conduction system development; cellular response to BMP stimulus; positive regulation of transcription from RNA polymerase II promoter involved in cellular response to chemical stimulus
Cellular component: cytosol; cytoplasm; nucleus; nucleoplasm; chromatin; transcription factor complex; centrosome; activin responsive factor complex; heteromeric SMAD protein complex; SMAD protein complex
Molecular function: metal ion binding; protein homodimerization activity; identical protein binding; collagen binding; chromatin binding; RNA polymerase II core promoter proximal region sequence-specific DNA binding; sulfate binding; DNA-binding transcription factor activity, RNA polymerase II-specific; DNA-binding transcription activator activity, RNA polymerase II-specific; transcription regulatory region sequence-specific DNA binding; R-SMAD binding; I-SMAD binding; RNA polymerase II transcription factor binding; transcription coactivator binding

## References
PMID 14702039, PMID 15489334, PMID 19608861, PMID 16959974, PMID 12417513, PMID 17099224, PMID 11741830, PMID 8774881, PMID 9389648, PMID 18568018, PMID 8553070, PMID 9098646, PMID 10636916, PMID 9214508, PMID 10647180, PMID 11224571, PMID 14525983, PMID 15820681, PMID 19135894, PMID 21269460, PMID 24275569, PMID 28112733, PMID 25218447, PMID 25755297, PMID 12370310, PMID 9670020, PMID 9707553, PMID 10660046, PMID 12941698, PMID 14671321, PMID 14630787, PMID 15799969, PMID 16777850, PMID 21898662, PMID 24324267, PMID 25310401, PMID 25514493, PMID 26878725, PMID 15350224, PMID 9811934, PMID 15031030, PMID 22243968, PMID 22158539